TRAJ31
Organism: Homo sapiens
Identifier: A0A075B700
Protein name: T cell receptor alpha joining 31

Regulation collected from pathway and interaction resources:
- AR (Androgen receptor) regulates transcription of TRAJ31 [HTRIdb; PMID 20610535]
- FOXP3 (Forkhead box protein P3) regulates transcription of TRAJ31 [HTRIdb; PMID 20554955]

Intercellular roles and location: plasma membrane, receptor